Automatic matches of the figure's words to Homo sapiens gene names (unchecked): RET, GDNF, SRC
Automatic matches of the figure's words to Mus musculus gene names (unchecked): tm, Gdnf, Src, ras

Caption: (A) Illustration shows RET gene structure with 20 exons (solid boxes) and the putative two major RET isoforms: short RET 9 (1072 aa) or long RET 51 (1114 aa). The different isoforms are generated by alternative splicing and differ only in the number of aa residues in the cytosolic tail. RET 9 has nine amino acids at the carboxyl terminus that are different than the 51 terminal residues in RET 51. The extracellular domain consists of 4 cadherin motifs. The key tyrosine (Y) residues in the cytoplasmic domain are labeled. Note that the RET 51 isoform has an additional tyrosine residue Y1096. (B) Schematic shows RET signaling components using RET 51 as an example. GFRα1, the essential co-receptor of RET, is a glycophosphatidylinositol linked protein present on cell surface in the epithelia or in the mesenchyme. Two molecules of GDNF, ligand for RET signaling, bind to homodimers of Gfrα1 which then recruit two RET molecules in the cell membrane. Formation of this hexameric complex induces autophosphorylation of specific tyrosine residues in the intracellular kinase domain that serve as docking sites for the intracellular adaptors and activates the indicated downstream signaling cascades. Asterisks on SHC denote that other adaptors including SHC, IRS1–2, FRS2, DOK 1–6, and ENIGMA can also bind to the multi-docking Y1062 site. Activated SHC can either trigger the PI3K-AKT pathway or the ERK-MAPK pathway depending on the adaptor complex recruited. RET 51 has the additional residue Y1096 which can also activate the PI3K-AKT pathway. (aa = amino acids; UB = ureteric bud; PLCγ = phospholipase Cγ; PKC = protein kinase C)
Paper: To Bud or not to Bud: The RET perspective in CAKUT. T. Keefe Davis, et al. Pediatr Nephrol. ;29(4):597-608. PMC3952039, F1
Pathway figure: To Bud or not to Bud: The RET perspective in CAKUT
